Coenzyme B Biosynthesis in an organism that the file does not name
Subsystem of OptFlux repository model iMG746, a genome-scale metabolic model of an organism that the file does not name. It holds 18 reactions and 10 genes.

1. alpha ketoglutarateCoA ligase, EC 4.1.3
   Acetyl-CoA + 2-Oxoglutarate → Coenzyme-A + H + trans-homoaconitate  (cytoplasm)
   Genes: Mbar_A0942 or Mbar_A2192

2. trans homoaconitate hydrolase
   H2O + trans-homoaconitate ⇌ S-homocitrate  (cytoplasm)

3. S homocitrate dehydratase
   S-homocitrate ⇌ H2O + cis-homoaconitate  (cytoplasm)
   Genes: (Mbar_A0244 or Mbar_A1338 or Mbar_A2270) and (Mbar_A1961 or Mbar_A2167)

4. cis homoaconitate hydrolase
   H2O + cis-homoaconitate ⇌ threo-isohomocitrate  (cytoplasm)
   Genes: Mbar_A0714 or (Mbar_A0244 and Mbar_A1961)

5. threo isohomocitrate dehydrogenase
   threo-isohomocitrate + Nicotinamide-adenine-dinucleotide → CO2 + Nicotinamide-adenine-dinucleotide--reduced + 2-oxohexanedioic-acid  (cytoplasm)
   Genes: Mbar_A1339

6. 7 mercaptoheptanoate synthase
   7-oxoheptanoic-acid + L-Cysteine + H + Nicotinamide-adenine-dinucleotide--reduced → 7-mercaptoheptanoic-acid + Nicotinamide-adenine-dinucleotide + L-Serine  (cytoplasm)

7. 7 mercaptoheptanoylthreonine synthase
   7-mercaptoheptanoic-acid + ATP + L-Threonine → 7-mercaptoheptanoylthreonine + ADP + H + Phosphate  (cytoplasm)

8. coenzyme b synthatse, EC 2.7.1.-
   7-mercaptoheptanoylthreonine + ATP → ADP + coenzyme-b + H  (cytoplasm)
   Genes: Mbar_A0806

9. threo iso homo 2citrate dehydrogenase
   Nicotinamide-adenine-dinucleotide + -threo-iso-homo-2citrate → CO2 + Nicotinamide-adenine-dinucleotide--reduced + 2-oxoheptanedioic-acid  (cytoplasm)
   Genes: Mbar_A1339

10. alpha ketopimelateCoA ligase
   Acetyl-CoA + H2O + 2-oxoheptanedioic-acid → R--homo-3citrate + Coenzyme-A + H  (cytoplasm)
   Genes: Mbar_A0942 or Mbar_A2192

11. R  homo 3citrate dehydratase, EC 4.2.1.114
   R--homo-3citrate ⇌ H2O + cis-homo-3aconitate  (cytoplasm)
   Genes: Mbar_A0714 or (Mbar_A0244 and Mbar_A1961)

12. cis homo 3aconitate hydrolase, EC 4.2.1.114
   H2O + cis-homo-3aconitate ⇌ -threo-iso-homo-3citrate  (cytoplasm)
   Genes: Mbar_A0714 or (Mbar_A0244 and Mbar_A1961)

13. threo iso homo 3citrate dehydrogenase
   Nicotinamide-adenine-dinucleotide + -threo-iso-homo-3citrate → 2-oxooctanedioic-acid + CO2 + Nicotinamide-adenine-dinucleotide--reduced  (cytoplasm)
   Genes: Mbar_A1339

14. alpha ketosubmerateCoA ligase
   2-oxooctanedioic-acid + Acetyl-CoA + H2O → R-Glycerate + Pimeloyl-CoA  (cytoplasm)

15. alpha ketosubmerate decarboxylase
   2-oxooctanedioic-acid + H → 7-oxoheptanoic-acid + CO2  (cytoplasm)

16. alpha ketoadipateCoA ligase
   Acetyl-CoA + H2O + 2-oxohexanedioic-acid → R--homo-2citrate + Coenzyme-A + H  (cytoplasm)
   Genes: Mbar_A0942 or Mbar_A2192

17. R  homo 2citrate dehydratase, EC 4.2.1.114
   R--homo-2citrate ⇌ cis-homo-2aconitate + H2O  (cytoplasm)
   Genes: Mbar_A0714 or (Mbar_A0244 and Mbar_A1961)

18. cis homo 2aconitate hydrolase, EC 4.2.1.114
   cis-homo-2aconitate + H2O ⇌ -threo-iso-homo-2citrate  (cytoplasm)
   Genes: Mbar_A0714 or (Mbar_A0244 and Mbar_A1961)

Genes: Mbar_A0942, Mbar_A2192, Mbar_A0714, Mbar_A0244, Mbar_A1961, Mbar_A0806, Mbar_A1338, Mbar_A2270, Mbar_A2167, Mbar_A1339